# 22alpha-hydroxy-campesterol,[reduced NADPH---hemoprotein reductase]:oxygen oxidoreductase (C-23-hydroxylating)
KEGG reaction R07786

Equation
22alpha-Hydroxy-campesterol + [Reduced NADPH---hemoprotein reductase] + Oxygen <=> (22R,23R)-22,23-Dihydroxycampesterol + [Oxidized NADPH---hemoprotein reductase] + H2O

Compounds
- H2O (C00001, H2O)
- Oxygen (C00007, O2)
- [Reduced NADPH---hemoprotein reductase] (C03024)
- [Oxidized NADPH---hemoprotein reductase] (C03161)
- 22alpha-Hydroxy-campesterol (C15795, C28H48O2)
- (22R,23R)-22,23-Dihydroxycampesterol (C16252, C28H48O3)

Substrate-product pairs
- 22alpha-Hydroxy-campesterol / (22R,23R)-22,23-Dihydroxycampesterol (RC02078)

Pathways
- Brassinosteroid biosynthesis (map00905)

Enzymes
- 22alpha-hydroxysteroid 23-monooxygenase (EC 1.14.14.147)

Orthologs
- 3-epi-6-deoxocathasterone 23-monooxygenase (CYP90C1, ROT3, K12637): Arabidopsis ROT3
- 3-epi-6-deoxocathasterone 23-monooxygenase (CYP90D1, K12638): Arabidopsis CYP90D1

Cross-references
- RHEA: 69830
